# CHAT, choline O-acetyltransferase (Macaca mulatta)

Lipid-related gene in the LIPID MAPS Proteome Database (LMP013916). Gene ID 709977. UniProt F6R507.

Alternate names: choline O-acetyltransferase; choline acetyltransferase;
Map Location: chromosome:9
Similarity: Belongs to the carnitine/choline acetyltransferase family.
KEGG pathways: Cholinergic synapse; Glycerophospholipid metabolism
GO function: choline O-acetyltransferase activity (IEA)
GO process: adult walking behavior (IEA); dendrite development (IEA); establishment of synaptic specificity at neuromuscular junction (IEA); muscle organ development (IEA); neuromuscular synaptic transmission (IEA); rhythmic behavior (IEA); rhythmic excitation (IEA)
GO component: axon (IEA); mitochondrion (IEA); neuronal cell body (IEA)
Domains: Acyltransferase ChoActase/COT/CPT